dodecyl sulfate (cpd37277) in ModelSEED biochemistry

formula C12H25O4S, charge -1, mass 265.0; SMILES CCCCCCCCCCCCOS(=O)(=O)[O-]; InChIKey MOTZDAYCYVMXPC-UHFFFAOYSA-M

MetaCyc CPD-8876; ChEBI 23872

Formed in:
- H+ [outside] + dodecyl sulfate [outside] <=> H+ [inside] + dodecyl sulfate [outside] (rxn60748)
Consumed in:
- H2O + dodecyl sulfate => Sulfate + H+ + 1-Dodecanol (rxn47023)
- O2 + 2-Oxoglutarate + dodecyl sulfate => CO2 + Succinate + Sulfate + H+ + Dodecanal (rxn55937)